Air Pollutants (part 15 of 72)
Homo sapiens, Comparative Toxicogenomics Database, MeSH D000393

- Atorvastatin inhibits the reaction [Air Pollutants results in increased expression of CXCL8 protein] (PMID 19482827)
- [[Coal results in increased abundance of Smoke] which results in increased abundance of Air Pollutants] which results in increased expression of CXCL8 mRNA (PMID 26468118)
- Curcumin inhibits the reaction [[Air Pollutants results in increased abundance of Particulate Matter] which results in increased secretion of CXCL8 protein] (PMID 38698414)
- Glucose promotes the reaction [Air Pollutants results in increased expression of CXCL8 mRNA] (PMID 26179980)
- GSTM1 inhibits the reaction [[Air Pollutants results in increased abundance of Ozone] which results in increased secretion of CXCL8 protein] (PMID 21621609)
- [MIR149 mRNA affects the susceptibility to [Air Pollutants results in increased abundance of Particulate Matter]] which results in decreased expression of CXCL8 mRNA (PMID 34331613)
- salvianolic acid B inhibits the reaction [[Air Pollutants results in increased abundance of Particulate Matter] which results in increased expression of CXCL8 protein] (PMID 35795853)
- [Smoke results in increased abundance of Air Pollutants] which results in decreased expression of CXCL8 mRNA (PMID 38245732)
- ST2825 inhibits the reaction [[Air Pollutants results in increased abundance of Particulate Matter] which results in increased expression of CXCL8 protein] (PMID 35795853)
- [TAB2 mRNA affects the susceptibility to [Air Pollutants results in increased abundance of Particulate Matter]] which results in increased expression of CXCL8 mRNA (PMID 34331613)
- Thioctic Acid inhibits the reaction [[Air Pollutants results in increased abundance of Particulate Matter] which results in increased expression of CXCL8 mRNA] (PMID 30758914)
- [Air Pollutants results in increased abundance of Ozone] which affects the expression of CXCR2 mRNA (PMID 35430440)
- [Air Pollutants results in increased abundance of Particulate Matter] which results in decreased expression of CXCR2P1 mRNA (PMID 38200189)
- [Air Pollutants results in increased abundance of Particulate Matter] which results in increased expression of CXCR4 mRNA (PMID 37586242)
- [Air Pollutants results in increased abundance of Particulate Matter] which results in decreased expression of CXORF38 mRNA (PMID 37586242)
- [Air Pollutants results in increased abundance of [Acrolein co-treated with methacrylaldehyde co-treated with alpha-pinene co-treated with Ozone]] which results in increased oxidation of CXXC1 mRNA (PMID 32699268)
- [Air Pollutants results in increased abundance of Particulate Matter] which results in decreased expression of CXXC4 mRNA (PMID 38156290)
- [Air Pollutants results in increased abundance of Particulate Matter analog] which results in decreased expression of CXXC5 mRNA (PMID 38156290)
- [Air Pollutants results in increased abundance of Particulate Matter] which results in decreased expression of CXXC5 mRNA (PMID 38156290)
- [Air Pollutants results in increased abundance of [Acrolein co-treated with methacrylaldehyde co-treated with alpha-pinene co-treated with Ozone]] which results in decreased expression of CYB561D1 mRNA (PMID 32699268)
- [Air Pollutants results in increased abundance of Particulate Matter analog] which results in decreased expression of CYB5A mRNA (PMID 38156290)
- [Air Pollutants results in increased abundance of Particulate Matter] which results in decreased expression of CYB5A mRNA (PMID 38156290)
- [Air Pollutants results in increased abundance of [Acrolein co-treated with methacrylaldehyde co-treated with alpha-pinene co-treated with Ozone]] which results in increased expression of CYB5B mRNA (PMID 32699268)
- [Air Pollutants results in increased abundance of Ozone] which affects the expression of CYB5B mRNA (PMID 35430440)
- [Air Pollutants results in increased abundance of [Acrolein co-treated with methacrylaldehyde co-treated with alpha-pinene co-treated with Ozone]] which results in increased oxidation of CYB5D1 mRNA (PMID 32699268)
- [Air Pollutants results in increased abundance of Ozone] which affects the expression of CYB5D1 mRNA (PMID 35430440)
- [Smoke results in increased abundance of Air Pollutants] which results in increased expression of CYB5D1 mRNA (PMID 38245732)
- [Air Pollutants results in increased abundance of Particulate Matter] which results in decreased expression of CYB5D2 mRNA (PMID 37586242)
- [Air Pollutants results in increased abundance of Particulate Matter] which results in decreased expression of CYB5R1 mRNA (PMID 37586242)
- [Air Pollutants results in increased abundance of Nitrogen Dioxide] which affects the methylation of CYB5R2 gene (PMID 38723642)
- [Air Pollutants results in increased abundance of Particulate Matter] which affects the methylation of CYB5R2 gene (PMID 38723642)
- [Air Pollutants results in increased abundance of Ozone] which affects the expression of CYB5RL mRNA (PMID 35430440)
- [Air Pollutants results in increased abundance of Ozone] which affects the expression of CYBB mRNA (PMID 35430440)
- [Air Pollutants results in increased abundance of Particulate Matter] which results in increased expression of CYBB mRNA (PMID 37586242)
- [Air Pollutants results in increased abundance of Particulate Matter analog] which results in decreased expression of CYBRD1 mRNA (PMID 38156290)
- [Air Pollutants results in increased abundance of Particulate Matter] which results in decreased expression of CYC1 mRNA (PMID 37586242)
- [Air Pollutants results in increased abundance of Particulate Matter] which results in decreased expression of CYCS mRNA (PMID 37586242)
- [Smoke results in increased abundance of Air Pollutants] which results in decreased expression of CYCS mRNA (PMID 38245732)
- [Air Pollutants results in increased abundance of Particulate Matter] which results in decreased expression of CYFIP1 mRNA (PMID 37586242)
- [Air Pollutants results in increased abundance of Particulate Matter] which results in decreased expression of CYGB mRNA (PMID 38156290)
- [Air Pollutants results in increased abundance of Particulate Matter] which results in increased expression of CYGB mRNA (PMID 32487172)
- [Air Pollutants results in increased abundance of Ozone] which affects the expression of CYHR1 mRNA (PMID 35430440)
- [Air Pollutants results in increased abundance of Vehicle Emissions] which results in increased expression of CYP17A1 mRNA (PMID 26039251)
- 2-methyl-2H-pyrazole-3-carboxylic acid (2-methyl-4-o-tolylazophenyl)amide inhibits the reaction [[Air Pollutants results in increased abundance of Benzo(a)pyrene] which results in increased expression of CYP1A1 protein] (PMID 36982514)
- [Air Pollutants results in increased abundance of [Acrolein co-treated with methacrylaldehyde co-treated with alpha-pinene co-treated with Ozone]] which results in increased oxidation of CYP1A1 mRNA (PMID 32699268)
- [Air Pollutants results in increased abundance of [Benzo(a)pyrene co-treated with ceric oxide]] which results in increased expression of CYP1A1 mRNA (PMID 36982514)
- [Air Pollutants results in increased abundance of [Benzo(a)pyrene co-treated with ceric oxide]] which results in increased expression of CYP1A1 protein (PMID 36982514)
- [Air Pollutants results in increased abundance of Benzo(a)pyrene] which results in increased expression of CYP1A1 mRNA (PMID 36982514)
- [Air Pollutants results in increased abundance of Benzo(a)pyrene] which results in increased expression of CYP1A1 protein (PMID 36982514)
- [Air Pollutants results in increased abundance of Particulate Matter analog] which results in increased expression of CYP1A1 mRNA (PMID 38156290)
- [Air Pollutants results in increased abundance of Particulate Matter] which results in increased expression of CYP1A1 mRNA (PMID 26382838, 28649040, 32487172)
- [Air Pollutants results in increased abundance of Particulate Matter] which results in increased expression of CYP1A1 protein (PMID 26382838)
- [Air Pollutants results in increased abundance of Vehicle Emissions] which results in increased expression of CYP1A1 mRNA (PMID 26039251)
- CYP1A1 gene SNP affects the susceptibility to [Air Pollutants results in increased abundance of Particulate Matter] (PMID 29627601, 29681089)
- CYP1A2 gene SNP affects the susceptibility to [Air Pollutants results in increased abundance of Particulate Matter] (PMID 29681089)
- [Air Pollutants results in increased abundance of Particulate Matter analog] which results in increased expression of CYP1B1 mRNA (PMID 38156290)
- [Air Pollutants results in increased abundance of Particulate Matter] which results in increased expression of CYP1B1 mRNA (PMID 38156290)
- CYP1B1 gene SNP affects the susceptibility to Air Pollutants (PMID 25051309)
- [Smoke results in increased abundance of Air Pollutants] which results in decreased expression of CYP24A1 mRNA (PMID 38245732)
- [Smoke results in increased abundance of Air Pollutants] which results in increased expression of CYP26A1 mRNA (PMID 38245732)
- [Air Pollutants results in increased abundance of Ozone] which affects the expression of CYP26C1 mRNA (PMID 35430440)
- [Air Pollutants results in increased abundance of Particulate Matter] which results in decreased expression of CYP2A7 mRNA (PMID 38200189)
- [Air Pollutants results in increased abundance of Particulate Matter] which results in increased expression of CYP2B6 mRNA (PMID 37586242)
- CYP2B6 gene SNP affects the susceptibility to [Air Pollutants results in increased abundance of Particulate Matter] (PMID 29681089)
- [Air Pollutants results in increased abundance of Particulate Matter] which results in increased expression of CYP2B7P mRNA (PMID 37586242)
- [[Coal results in increased abundance of Smoke] which results in increased abundance of Air Pollutants] which results in increased expression of CYP2B7P mRNA (PMID 26468118)
- CYP2C19 gene SNP affects the susceptibility to [Air Pollutants results in increased abundance of Particulate Matter] (PMID 29681089)
- CYP2D6 gene SNP affects the susceptibility to [Air Pollutants results in increased abundance of Particulate Matter] (PMID 29681089)
- [[Coal results in increased abundance of Smoke] which results in increased abundance of Air Pollutants] which results in decreased expression of CYP2R1 mRNA (PMID 26468118)
- [Air Pollutants results in increased abundance of Particulate Matter] which results in increased expression of CYP2S1 mRNA (PMID 37586242)
- [Smoke results in increased abundance of Air Pollutants] which results in increased expression of CYP2S1 mRNA (PMID 38245732)
- [Air Pollutants results in increased abundance of Particulate Matter] which results in increased expression of CYP2W1 mRNA (PMID 37586242)
- [Air Pollutants results in increased abundance of Vehicle Emissions] which results in increased expression of CYP3A4 mRNA (PMID 26039251)
- [Air Pollutants results in increased abundance of Particulate Matter] which results in increased expression of CYP46A1 mRNA (PMID 37586242)
- [Air Pollutants results in increased abundance of Particulate Matter] which results in decreased expression of CYP4A11 mRNA (PMID 38200189)
- [Air Pollutants results in increased abundance of [Acrolein co-treated with methacrylaldehyde co-treated with alpha-pinene co-treated with Ozone]] which results in increased oxidation of CYP4B1 mRNA (PMID 32699268)
- [Air Pollutants results in increased abundance of Particulate Matter analog] which results in decreased expression of CYP4B1 mRNA (PMID 38156290)
- [Air Pollutants results in increased abundance of Particulate Matter] which results in decreased expression of CYP4B1 mRNA (PMID 38156290)
- [Air Pollutants results in increased abundance of Particulate Matter] which results in increased expression of CYP4B1 mRNA (PMID 37586242)
- [Smoke results in increased abundance of Air Pollutants] which results in increased expression of CYP4B1 mRNA (PMID 38245732)
- [Air Pollutants results in increased abundance of Particulate Matter analog] which results in increased expression of CYP4F11 mRNA (PMID 38156290)
- [Air Pollutants results in increased abundance of Particulate Matter] which results in increased expression of CYP4F11 mRNA (PMID 37586242, 38156290)
- [Air Pollutants results in increased abundance of Ozone] which affects the expression of CYP4F3 mRNA (PMID 35430440)
- [Air Pollutants results in increased abundance of Particulate Matter] which results in decreased expression of CYP4F35P mRNA (PMID 38200189)
- [Air Pollutants results in increased abundance of Particulate Matter] which results in increased expression of CYP4F8 mRNA (PMID 37586242)
- [Air Pollutants results in increased abundance of Particulate Matter analog] which results in decreased expression of CYP4X1 mRNA (PMID 38156290)
- [Air Pollutants results in increased abundance of Particulate Matter] which results in decreased expression of CYP4X1 mRNA (PMID 38156290)
- [Smoke results in increased abundance of Air Pollutants] which results in decreased expression of CYP4X1 mRNA (PMID 38245732)
- [Air Pollutants results in increased abundance of Particulate Matter] which results in increased expression of CYP7B1 mRNA (PMID 37586242)
- [Air Pollutants results in increased abundance of Ozone] which affects the expression of CYSLTR1 mRNA (PMID 35430440)
- [Air Pollutants results in increased abundance of Ozone] which affects the expression of CYSLTR2 mRNA (PMID 35430440)
- [Air Pollutants results in increased abundance of Particulate Matter] which results in increased expression of CYSRT1 mRNA (PMID 38156290)
- [Air Pollutants results in increased abundance of Particulate Matter] which results in decreased expression of CYTB mRNA (PMID 35653832, 38156290, 38200189)
- [Smoke results in increased abundance of Air Pollutants] which results in decreased expression of CYTB mRNA (PMID 38245732)
- [Air Pollutants results in increased abundance of [Acrolein co-treated with methacrylaldehyde co-treated with alpha-pinene co-treated with Ozone]] which results in increased oxidation of CYTH1 mRNA (PMID 32699268)
- [Air Pollutants results in increased abundance of Particulate Matter] which results in increased expression of CYTH1 mRNA (PMID 37586242)
- [Air Pollutants results in increased abundance of Ozone] which affects the expression of CYTH2 mRNA (PMID 35430440)
- [Smoke results in increased abundance of Air Pollutants] which results in increased expression of CYTH2 mRNA (PMID 38245732)
- [Air Pollutants results in increased abundance of Particulate Matter] which results in decreased expression of CYTH3 mRNA (PMID 38156290)
- [Air Pollutants results in increased abundance of Particulate Matter] which results in increased expression of CYTIP mRNA (PMID 37586242)
- [Air Pollutants results in increased abundance of [Acrolein co-treated with methacrylaldehyde co-treated with alpha-pinene co-treated with Ozone]] which results in decreased expression of CYTOR mRNA (PMID 32699268)
- [Air Pollutants results in increased abundance of Particulate Matter] which results in decreased expression of D2HGDH mRNA (PMID 38156290)
- [Air Pollutants results in increased abundance of Particulate Matter analog] which results in decreased expression of DAAM2 mRNA (PMID 38156290)
- [Air Pollutants results in increased abundance of Particulate Matter] which results in decreased expression of DAAM2 mRNA (PMID 38156290)
- [Air Pollutants results in increased abundance of Particulate Matter] which results in decreased expression of DAB2 mRNA (PMID 38156290)
- [Air Pollutants results in increased abundance of Particulate Matter] which results in decreased expression of DAB2IP mRNA (PMID 38156290)
- [Air Pollutants results in increased abundance of Particulate Matter] which results in increased expression of DAB2IP mRNA (PMID 37586242)
- [Air Pollutants results in increased abundance of Particulate Matter] which results in decreased expression of DACT2 mRNA (PMID 38156290)
- [Air Pollutants results in increased abundance of Particulate Matter] which results in decreased expression of DAD1 mRNA (PMID 37586242)
- [Air Pollutants results in increased abundance of [Acrolein co-treated with methacrylaldehyde co-treated with alpha-pinene co-treated with Ozone]] which results in decreased expression of DAG1 mRNA (PMID 32699268)
- [Air Pollutants results in increased abundance of Particulate Matter] which results in decreased expression of DAG1 mRNA (PMID 38156290)
- [Air Pollutants results in increased abundance of Particulate Matter analog] which results in decreased expression of DAGLA mRNA (PMID 38156290)
- [Air Pollutants results in increased abundance of Particulate Matter] which results in decreased expression of DAGLA mRNA (PMID 38156290)
- [Air Pollutants results in increased abundance of Ozone] which affects the expression of DALRD3 mRNA (PMID 35430440)
- [Air Pollutants results in increased abundance of Ozone] which affects the expression of DAP3 mRNA (PMID 35430440)
- [Air Pollutants results in increased abundance of Particulate Matter] which results in decreased expression of DAPK1 mRNA (PMID 38156290)
- [Air Pollutants results in increased abundance of Particulate Matter] which results in decreased methylation of DAPK1 promoter (PMID 29615218)
- [Air Pollutants results in increased abundance of Particulate Matter] which results in increased expression of DAPK1 mRNA (PMID 37586242)
- [Smoke results in increased abundance of Air Pollutants] which results in decreased expression of DAPK1 mRNA (PMID 38245732)
- [Air Pollutants results in increased abundance of Particulate Matter analog] which results in decreased expression of DAPK2 mRNA (PMID 38156290)
- [Air Pollutants results in increased abundance of Particulate Matter] which results in increased expression of DAPL1 mRNA (PMID 37586242)
- [Air Pollutants results in increased abundance of Particulate Matter analog] which results in increased expression of DAPP1 mRNA (PMID 38156290)
- [Air Pollutants results in increased abundance of Particulate Matter] which results in increased expression of DAPP1 mRNA (PMID 38156290)
- [Air Pollutants results in increased abundance of [Acrolein co-treated with methacrylaldehyde co-treated with alpha-pinene co-treated with Ozone]] which results in increased oxidation of DARS1 mRNA (PMID 32699268)
- [Air Pollutants results in increased abundance of Particulate Matter] which results in decreased expression of DARS1 mRNA (PMID 37586242)
- [Air Pollutants results in increased abundance of [Acrolein co-treated with methacrylaldehyde co-treated with alpha-pinene co-treated with Ozone]] which affects the expression of DARS2 mRNA (PMID 32699268)
- [Smoke results in increased abundance of Air Pollutants] which results in increased expression of DAW1 mRNA (PMID 38245732)
- [Air Pollutants results in increased abundance of [Acrolein co-treated with methacrylaldehyde co-treated with alpha-pinene co-treated with Ozone]] which results in increased oxidation of DAXX mRNA (PMID 32699268)
- [Air Pollutants results in increased abundance of Particulate Matter] which affects the methylation of DAXX gene (PMID 29935799)
- [Smoke results in increased abundance of Air Pollutants] which results in decreased expression of DAXX mRNA (PMID 38245732)
- [Smoke results in increased abundance of Air Pollutants] which results in increased expression of DAZAP2 mRNA (PMID 38245732)
- [Air Pollutants results in increased abundance of [Acrolein co-treated with methacrylaldehyde co-treated with alpha-pinene co-treated with Ozone]] which results in increased oxidation of DBF4 mRNA (PMID 32699268)
- [Air Pollutants results in increased abundance of Particulate Matter] which results in decreased expression of DBF4 mRNA (PMID 37586242)
- [Smoke results in increased abundance of Air Pollutants] which results in increased expression of DBF4 mRNA (PMID 38245732)
- [Air Pollutants results in increased abundance of Ozone] which affects the expression of DBI mRNA (PMID 35430440)
- [Air Pollutants results in increased abundance of Particulate Matter] which results in decreased expression of DBI mRNA (PMID 38156290)
- [Air Pollutants results in increased abundance of Ozone] which affects the expression of DBN1 mRNA (PMID 35430440)
- [Air Pollutants results in increased abundance of Particulate Matter analog] which results in decreased expression of DBNDD1 mRNA (PMID 38156290)
- [Air Pollutants results in increased abundance of Particulate Matter] which results in decreased expression of DBNDD1 mRNA (PMID 38156290)
- [Smoke results in increased abundance of Air Pollutants] which results in increased expression of DBNDD1 mRNA (PMID 38245732)
- [Air Pollutants results in increased abundance of Ozone] which affects the expression of DBNL mRNA (PMID 35430440)
- [Air Pollutants results in increased abundance of Particulate Matter analog] which results in decreased expression of DBP mRNA (PMID 38156290)
- [Air Pollutants results in increased abundance of Particulate Matter] which results in decreased expression of DBP mRNA (PMID 38156290)
- [Air Pollutants results in increased abundance of Particulate Matter] which results in decreased expression of DBR1 mRNA (PMID 37586242)
- [Air Pollutants results in increased abundance of Particulate Matter] which results in decreased expression of DCAF10 mRNA (PMID 37586242)
- [Air Pollutants results in increased abundance of Particulate Matter] which results in increased expression of DCAF10 mRNA (PMID 38156290)
- [Air Pollutants results in increased abundance of [Acrolein co-treated with methacrylaldehyde co-treated with alpha-pinene co-treated with Ozone]] which results in decreased expression of DCAF11 mRNA (PMID 32699268)
- [Air Pollutants results in increased abundance of Ozone] which affects the expression of DCAF11 mRNA (PMID 35430440)
- [Air Pollutants results in increased abundance of [Acrolein co-treated with methacrylaldehyde co-treated with alpha-pinene co-treated with Ozone]] which results in increased oxidation of DCAF12 mRNA (PMID 32699268)
- [Air Pollutants results in increased abundance of Particulate Matter] which results in decreased expression of DCAF12 mRNA (PMID 37586242)
- [Air Pollutants results in increased abundance of Particulate Matter] which results in increased expression of DCAF12 mRNA (PMID 38200189)
- [Air Pollutants results in increased abundance of [Acrolein co-treated with methacrylaldehyde co-treated with alpha-pinene co-treated with Ozone]] which results in decreased expression of DCAF13 mRNA (PMID 32699268)
- [Air Pollutants results in increased abundance of Particulate Matter analog] which results in decreased expression of DCAF15 mRNA (PMID 38156290)
- [Air Pollutants results in increased abundance of Particulate Matter] which results in decreased expression of DCAF6 mRNA (PMID 38156290)
- [Air Pollutants results in increased abundance of Ozone] which affects the expression of DCAF7 mRNA (PMID 35430440)
- [[Coal results in increased abundance of Smoke] which results in increased abundance of Air Pollutants] which results in decreased expression of DCAF8 mRNA (PMID 26468118)
- [Air Pollutants results in increased abundance of [Acrolein co-treated with methacrylaldehyde co-treated with alpha-pinene co-treated with Ozone]] which results in decreased expression of DCAKD mRNA (PMID 32699268)
- [Air Pollutants results in increased abundance of Particulate Matter] which results in increased expression of DCAKD mRNA (PMID 37586242)
- [Air Pollutants results in increased abundance of Particulate Matter] which results in decreased expression of DCBLD1 mRNA (PMID 37586242)
- [Smoke results in increased abundance of Air Pollutants] which results in decreased expression of DCBLD2 mRNA (PMID 38245732)
- [Smoke results in increased abundance of Air Pollutants] which results in increased expression of DCDC2B mRNA (PMID 38245732)
- [Air Pollutants results in increased abundance of [Acrolein co-treated with methacrylaldehyde co-treated with alpha-pinene co-treated with Ozone]] which results in increased oxidation of DCK mRNA (PMID 32699268)
- [Air Pollutants results in increased abundance of Particulate Matter] which results in decreased expression of DCK mRNA (PMID 37586242)
- [Air Pollutants results in increased abundance of Particulate Matter analog] which results in decreased expression of DCLK1 mRNA (PMID 38156290)
- [Air Pollutants results in increased abundance of Particulate Matter] which results in decreased expression of DCLK1 mRNA (PMID 38156290)
- [Air Pollutants results in increased abundance of Particulate Matter] which results in decreased expression of DCLRE1A mRNA (PMID 37586242)
- [Air Pollutants results in increased abundance of Particulate Matter] which results in decreased expression of DCLRE1B mRNA (PMID 37586242)
- [Air Pollutants results in increased abundance of Ozone] which affects the expression of DCLRE1C mRNA (PMID 35430440)
- [Air Pollutants results in increased abundance of Particulate Matter] which results in decreased expression of DCP1B mRNA (PMID 37586242)
- [Smoke results in increased abundance of Air Pollutants] which results in decreased expression of DCP2 mRNA (PMID 38245732)
- [Air Pollutants results in increased abundance of Ozone] which affects the expression of DCPH1 mRNA (PMID 35430440)
- [Air Pollutants results in increased abundance of Particulate Matter] which results in decreased expression of DCPH1 mRNA (PMID 37586242)
- [Air Pollutants results in increased abundance of Particulate Matter] which results in increased expression of DCST1-AS1 mRNA (PMID 37586242)
- [Air Pollutants results in increased abundance of [Acrolein co-treated with methacrylaldehyde co-treated with alpha-pinene co-treated with Ozone]] which results in increased oxidation of DCTD mRNA (PMID 32699268)
- [Air Pollutants results in increased abundance of [Acrolein co-treated with methacrylaldehyde co-treated with alpha-pinene co-treated with Ozone]] which results in increased oxidation of DCTN1 mRNA (PMID 32699268)
- [Air Pollutants results in increased abundance of Ozone] which affects the expression of DCTN1 mRNA (PMID 35430440)
- [Air Pollutants results in increased abundance of Particulate Matter] which results in increased expression of DCTN1 mRNA (PMID 37586242)
- [Air Pollutants results in increased abundance of [Acrolein co-treated with methacrylaldehyde co-treated with alpha-pinene co-treated with Ozone]] which results in increased oxidation of DCTN2 mRNA (PMID 32699268)
- [Air Pollutants results in increased abundance of Particulate Matter] which results in decreased expression of DCTN3 mRNA (PMID 37586242)
- [Air Pollutants results in increased abundance of Ozone] which affects the expression of DCTN5 mRNA (PMID 35430440)
- [Air Pollutants results in increased abundance of Particulate Matter] which results in increased expression of DCTN6 mRNA (PMID 34015297)
- [Air Pollutants results in increased abundance of Particulate Matter] which results in decreased expression of DCTPP1 mRNA (PMID 37586242)
- [Air Pollutants results in increased abundance of Nitrogen Dioxide] which affects the methylation of DCUN1D2 gene (PMID 38723642)
- [Air Pollutants results in increased abundance of Particulate Matter] which affects the methylation of DCUN1D2 gene (PMID 38723642)
- [Air Pollutants results in increased abundance of [Acrolein co-treated with methacrylaldehyde co-treated with alpha-pinene co-treated with Ozone]] which results in decreased expression of and results in increased oxidation of DCUN1D5 mRNA (PMID 32699268)
- [Air Pollutants results in increased abundance of Ozone] which affects the expression of DDAH2 mRNA (PMID 35430440)
- [Air Pollutants results in increased abundance of Particulate Matter] which results in decreased expression of DDAH2 mRNA (PMID 38156290)
- [Air Pollutants results in increased abundance of Particulate Matter] which results in decreased expression of DDB1 mRNA (PMID 37586242)
- [Air Pollutants results in increased abundance of Particulate Matter] which results in decreased expression of DDB2 mRNA (PMID 37586242)
- [Air Pollutants results in increased abundance of Particulate Matter] which results in increased expression of DDHD1 mRNA (PMID 35653832)
- [Air Pollutants results in increased abundance of [Acrolein co-treated with methacrylaldehyde co-treated with alpha-pinene co-treated with Ozone]] which results in increased expression of DDIAS mRNA (PMID 32699268)
- [Air Pollutants results in increased abundance of Particulate Matter] which results in decreased expression of DDIAS mRNA (PMID 37586242)
- [Air Pollutants results in increased abundance of Ozone] which affects the expression of DDIT3 mRNA (PMID 35430440)
- [Air Pollutants results in increased abundance of Particulate Matter analog] which results in increased expression of DDIT3 mRNA (PMID 38156290)
- [Air Pollutants results in increased abundance of [Particulate Matter co-treated with Carbon co-treated with Sulfur Dioxide co-treated with Nitrogen Oxides]] which results in increased expression of DDIT3 mRNA (PMID 31268311)
- [Air Pollutants results in increased abundance of Particulate Matter] which results in increased expression of DDIT3 mRNA (PMID 38156290)
- [Air Pollutants results in increased abundance of Particulate Matter] which results in increased expression of DDIT3 protein (PMID 37263574)
- [Vitamin B 6 co-treated with Vitamin B 12 co-treated with Folic Acid] inhibits the reaction [[Air Pollutants results in increased abundance of Particulate Matter] which results in increased expression of DDIT3 protein] (PMID 37263574)
- [Air Pollutants results in increased abundance of Particulate Matter] which results in decreased expression of DDIT4 mRNA (PMID 38156290)
- [Air Pollutants results in increased abundance of Particulate Matter] which results in decreased expression of DDIT4L mRNA (PMID 37586242)
